RASA4 (RAS p21 protein activator 4)
Signalling relations curated in SPIKE. Organism: Homo sapiens.

Member of: RASGAPs (family)
Interacts with: OVGP1 (IP) [PMID 16169070]; MUC5B (Y2H) [PMID 16169070]; JPT2 (IP) [PMID 16169070]; CRAMP1 (Y2H) [PMID 16169070]; ERBB3 (IP) [PMID 16169070]; APMAP (IP) [PMID 16169070]